Curated chemical-gene interactions, Comparative Toxicogenomics Database
Organism: Sus scrofa

Interactions in context:
- [the compound results in increased oxidation of Docosahexaenoic Acids] inhibits the reaction [3,4,3',4'-tetrachlorobiphenyl results in increased expression of CCL2 mRNA] (PMID 21130106)
- [the compound results in increased oxidation of Docosahexaenoic Acids] inhibits the reaction [3,4,3',4'-tetrachlorobiphenyl results in increased expression of CCL2 protein] (PMID 21130106)
- [the compound results in increased oxidation of Eicosapentaenoic Acid] inhibits the reaction [3,4,3',4'-tetrachlorobiphenyl results in increased expression of CCL2 mRNA] (PMID 21130106)
- [the compound results in increased oxidation of Eicosapentaenoic Acid] inhibits the reaction [3,4,3',4'-tetrachlorobiphenyl results in increased expression of CCL2 protein] (PMID 21130106)
- sodium borohydride inhibits the reaction [[the compound results in increased oxidation of Docosahexaenoic Acids] inhibits the reaction [3,4,3',4'-tetrachlorobiphenyl results in increased expression of CCL2 mRNA]] (PMID 21130106)
- [the compound results in increased oxidation of Docosahexaenoic Acids] which results in increased expression of and results in increased activity of NFE2L2 protein (PMID 21130106)
- [the compound results in increased oxidation of Docosahexaenoic Acids] inhibits the reaction [3,4,3',4'-tetrachlorobiphenyl results in increased activity of RELA protein] (PMID 21130106)

Compound: 2,2'-azobis(2-amidinopropane) (MeSH C046728)
